The Mitoguardin (MIGA) Family (TC 8.A.167)
==========================================

Transporter Classification Database family. Class 8: Accessory Factors Involved in Transport; subclass 8.A: Auxiliary transport proteins. 5 transport systems.

8.A.167.1.1  Mitoguardin (Mtga) of 525 aas and at least one N-terminal TMS, and possibly one or two more TMSs. It is a regulator of mitochondrial fusion and is required to maintain neuronal homeostasis (Zhang et al. 2016). See TC# 1.R.1 for more details.
  Example: MIGA of Drosophila melanogaster (Fruit fly)
  Protein: Miga (Q9W3F7) - Mitoguardin - Drosophila melanogaster (Fruit fly) - 2 TMS - Mitochondrion outer membrane / Single-pass membrane protein

8.A.167.1.2  MitoGuArdin, Fzo-1 or Miga-1, of 499 aas and at least 1 N-terminal TMS plus as many as 5 more TMSs, one next to the N-terminal TMS, and 3 or 4 TMSs at the C-terminus. Fzo1 is involved in mitochondrial membrane fusion and fission (Haeussler et al. 2021).
  Example: Miga1 of Caenorhabditis elegans
  Protein: miga-1 (Q21096) - MItoGuArdin homolog - Caenorhabditis elegans - 4 TMS

8.A.167.1.3  Mitoguardin 1 (MITO1 or MITO-1 of 632 aas and 1 N-terminal TMS plus as many as four more TMSs, one next to the N-terminal TMS and as many as 4 C-terminal TMSs. Human mitoguardin 2 is included in TC# 1.R.1.1.1.
  Example: MIGA1 of Homo sapiens
  Protein: MIGA1 (Q8NAN2) - Mitoguardin 1 - Homo sapiens (Human) - 3 TMS - Mitochondrion outer membrane / Single-pass membrane protein

8.A.167.1.4  Uncharacterized protein of 497 aas with 1 or 2 N-terminal TMSs plus as many as 4 C-terminal TMSs.
  Example: UP of Salmo trutta (river trout)
  Protein: XP_029601345.1 - uncharacterized protein LOC115184916 isoform X6 - Salmo trutta

8.A.167.1.5  Uncharacterized protein of 435 aas and at least 2 TMSs, N- and C-terminal, but possibly more near the C-terminus.
  Example: UP of Tachysurus fulvidraco (yellow catfish)
  Protein: XP_027030134.1 - uncharacterized protein LOC113660663 - Tachysurus fulvidraco - 2 TMS